Organism: Maridesulfovibrio salexigens (strain ATCC 14822 / DSM 2638 / NCIMB 8403 / VKM B-1763) (Desulfovibrio salexigens)

Member: D-alanine--D-alanine ligase, gene ddl (Desal_0981), UniProt C6C0B2, EC 6.3.2.4
  2 D-alanine + ATP = D-alanyl-D-alanine + ADP + phosphate + H(+) [RHEA:11224]
  Cofactors: Mg(2+), Mn(2+)
  Location: Cytoplasm
  Function: Cell wall formation.
  Evidence for the pathway: by sequence model
Member: Phospho-N-acetylmuramoyl-pentapeptide-transferase, gene mraY (Desal_0694), UniProt C6BYG9, EC 2.7.8.13
  UDP-N-acetyl-alpha-D-muramoyl-L-alanyl-gamma-D-glutamyl-meso-2,6-diaminopimeloyl-D-alanyl-D-alanine + di-trans,octa-cis-undecaprenyl phosphate = di-trans,octa-cis-undecaprenyl diphospho-N-acetyl-alpha-D-muramoyl-L-alanyl-D-glutamyl-meso-2,6-diaminopimeloyl-D-alanyl-D-alanine + UMP [RHEA:28386]
  Cofactors: Mg(2+)
  Location: Cell inner membrane; Multi-pass membrane protein
  Function: Catalyzes the initial step of the lipid cycle reactions in the biosynthesis of the cell wall peptidoglycan: transfers peptidoglycan precursor phospho-MurNAc-pentapeptide from UDP-MurNAc-pentapeptide onto the lipid carrier undecaprenyl phosphate, yielding undecaprenyl-pyrophosphoryl-MurNAc-pentapeptide, known as lipid I.
  Evidence for the pathway: by sequence model
Member: UDP-N-acetylglucosamine 1-carboxyvinyltransferase, gene murA (Desal_2180), UniProt C6BW35, EC 2.5.1.7
  phosphoenolpyruvate + UDP-N-acetyl-alpha-D-glucosamine = UDP-N-acetyl-3-O-(1-carboxyvinyl)-alpha-D-glucosamine + phosphate [RHEA:18681]
  Location: Cytoplasm
  Function: Cell wall formation. Adds enolpyruvyl to UDP-N-acetylglucosamine.
  Evidence for the pathway: by sequence model
Member: UDP-N-acetylmuramate--L-alanine ligase, gene murC (Desal_0690), UniProt C6BYG5, EC 6.3.2.8
  UDP-N-acetyl-alpha-D-muramate + L-alanine + ATP = UDP-N-acetyl-alpha-D-muramoyl-L-alanine + ADP + phosphate + H(+) [RHEA:23372]
  Location: Cytoplasm
  Function: Cell wall formation.
  Evidence for the pathway: by sequence model
Member: UDP-N-acetylglucosamine--N-acetylmuramyl-(pentapeptide) pyrophosphoryl-undecaprenol N-acetylglucosamine transferase, gene murG (Desal_0691), UniProt C6BYG6, EC 2.4.1.227
  di-trans,octa-cis-undecaprenyl diphospho-N-acetyl-alpha-D-muramoyl-L-alanyl-D-glutamyl-meso-2,6-diaminopimeloyl-D-alanyl-D-alanine + UDP-N-acetyl-alpha-D-glucosamine = di-trans,octa-cis-undecaprenyl diphospho-[N-acetyl-alpha-D-glucosaminyl-(1->4)]-N-acetyl-alpha-D-muramoyl-L-alanyl-D-glutamyl-meso-2,6-diaminopimeloyl-D-alanyl-D-alanine + UDP + H(+) [RHEA:31227]
  Location: Cell inner membrane; Peripheral membrane protein; Cytoplasmic side
  Evidence for the pathway: by sequence model

Pathway: peptidoglycan biosynthesis (cell wall biogenesis) in Maridesulfovibrio salexigens (strain ATCC 14822 / DSM 2638 / NCIMB 8403 / VKM B-1763) (Desulfovibrio salexigens).
